BAY 58-2667
organism not stated, Comparative Toxicogenomics Database, MeSH C480588

Interactions in context:
- BAY 58-2667 results in increased activity of [GUCY1A1 protein binds to GUCY1B1 protein] (PMID 15878710)
- Oxadiazoles analog promotes the reaction [BAY 58-2667 results in increased activity of [GUCY1A1 protein binds to GUCY1B1 protein]] (PMID 15878710)
